A lipid-related gene of Arabidopsis thaliana (LIPID MAPS Proteome Database).

EC Number: 2.1.1.100
Biophysicochemical Properties: Kinetic parameters: KM=22.7 uM for AFC as methyl acceptor {ECO:0000269 PubMed:12472689}; KM=13.7 uM for AGGC as methyl acceptor {ECO:0000269 PubMed:12472689}; Vmax=5.0 pmol/min/mg enzyme toward AFC as methyl acceptor {ECO:0000269 PubMed:12472689}; Vmax=3.7 pmol/min/mg enzyme toward AGGC as methyl acceptor {ECO:0000269 PubMed:12472689};
Catalytic Activity: S-adenosyl-L-methionine + protein C-terminal S-farnesyl-L-cysteine = S-adenosyl-L-homocysteine + protein C- terminal S-farnesyl-L-cysteine methyl ester.
Cofactor: Name=Zn(2+); Xref=ChEBI:CHEBI:29105; Evidence={ECO:0000250}; Note=Divalent metal cations. Probably Zn(2+). {ECO:0000250};
Disruption Phenotype: No visible phenotype; due to redundancy with ICMTB. Icmta and icmtb double mutants have altered phyllotaxis, fasciated stems and development of axillary flowers. {ECO:0000269 PubMed:18641086}.
Enzyme Regulation: Inhibited by farnesylthioacetic acid (FTAA) and N-acetyl-S-trans, trans-farnesyl-l-cysteine (AFC).
Function: Catalyzes the post-translational methylation of isoprenylated C-terminal cysteine residues, resulting in the modulation of the function of prenylated proteins. Involved in negative regulation of abscisic acid signaling. Carboxyl methylation is a reversible and potentially regulated step in the post-translational modification of prenylated proteins. {ECO:0000269 PubMed:11135111, ECO:0000269 PubMed:11352465, ECO:0000269 PubMed:12472689, ECO:0000269 PubMed:18957507}.
Induction: Not induced by abscisic acid or auxin. {ECO:0000269 PubMed:18957507}.
Similarity: Belongs to the class VI-like SAM-binding methyltransferase superfamily. Isoprenylcysteine carboxyl methyltransferase family. {ECO:0000305}.
Subcellular Location: Endoplasmic reticulum membrane {ECO:0000269 PubMed:11135111, ECO:0000269 PubMed:18641086}; Multi- pass membrane protein {ECO:0000269 PubMed:11135111, ECO:0000269 PubMed:18641086}.
Tissue Specificity: Expressed primarily in flowers, stems, leaves and roots. Almost not expressed in siliques. Detected in root tips and vascular tissues of roots, cotyledons, petiols, hypocotyls, filaments, pollen grains and the distal and proximal portions of the gynoecium. {ECO:0000269 PubMed:11352465, ECO:0000269 PubMed:12472689}.
KEGG pathways: Terpenoid backbone biosynthesis
GO function: carboxyl-O-methyltransferase activity (IMP); protein C-terminal S-isoprenylcysteine carboxyl O-methyltransferase activity (IDA)
GO process: C-terminal protein methylation (IDA); flower development (IMP); negative regulation of abscisic acid-activated signaling pathway (NAS); shoot system development (IMP)
GO component: endoplasmic reticulum (IDA); integral component of membrane (IEA)
Domains: Isoprenylcysteine carboxyl methyltransferase; Protein-S-isoprenylcysteine O-methyltransferase

This is STE14A, protein-S-isoprenylcysteine O-methyltransferase A (Arabidopsis thaliana).